Cetirizine H1-Antihistamine Blood Vessel Constriction Action Pathway (SMP0175029, PW176716)

Organism: Homo sapiens
Category: Metabolite Pathway / Drug Action

Proteins:
Protein kinase C alpha type (PRKCA, P17252); Histamine H1 receptor (HRH1, P35367); Nitric oxide synthase, endothelial (NOS3, P29474); Voltage-dependent P/Q-type calcium channel subunit alpha-1A (CACNA1A, O00555); Voltage-dependent L-type calcium channel subunit beta-1 (CACNB1, Q02641); Voltage-dependent calcium channel subunit alpha-2/delta-2 (CACNA2D2, Q9NY47); Inositol 1,4,5-trisphosphate receptor type 1 (ITPR1, Q14643); Myosin light chain 3 (MYL3, P08590); Calmodulin-1 (CALM1, P0DP23); Myosin light chain kinase, smooth muscle (MYLK, Q15746); Phospholipase; Calmodulin

Genes in the diagram:
GNAQ, PLCB1, PPP1CB

Compounds and other labels in the diagram:
Activation; Calcium; Cetirizine; Citrulline; diacylglycerol; FAD; Flavin Mononucleotide; Histamine; Hydrogen Ion; Inhibition; Inositol 1,4,5-trisphosphate; L-Arginine; Magnesium; Manganese; NADP; NADPH; Nitric oxide; Oxygen; Phosphatidylinositol 4,5-bisphosphate; Protein; Tetrahydrobiopterin; Water

Summary:
Cetirizine is a selective Histamine-1 antagonist drug used in allergic rhinitis and chronic urticaria. H1-antihistamines interfere with the agonist action of histamine at the H1 receptor and are administered to attenuate inflammatory process in order to treat conditions such as allergic rhinitis, allergic conjunctivitis, and urticaria. H1-antihistamines act on H1 receptors in T-cells to inhibit the immune response, in blood vessels to constrict dilated blood vessels, and in smooth muscles of lungs and intestines to relax those muscles. Allergies causes blood vessel dilation which causes swelling (edema) and fluid leakage. Cetirizine inhibits the H1 histamine receptor on blood vessel endothelial cells. This normally activates the Gq signalling cascade which activates phospholipase C which catalyzes the production of Inositol 1,4,5-trisphosphate (IP3) and Diacylglycerol (DAG). Because of the inhibition, IP3 doesn't activate the release of calcium from the sarcoplasmic reticulum, and DAG doesn't activate the release of calcium into the cytosol of the endothelial cell. This causes a low concentration of calcium in the cytosol, and it, therefore, cannot bind to calmodulin. Calcium bound calmodulin is required for the activation of the calmodulin-binding domain of nitric oxide synthase. The inhibition of nitric oxide synthesis prevents the activation of myosin light chain phosphatase. This causes an accumulation of myosin light chain-phosphate which causes the muscle to contract and the blood vessel to constrict, decreasing the swelling and fluid leakage from the blood vessels caused by allergens.

References:
PMID 22035879, PMID 7913608, PMID 2174351, PMID 11752352, PMID 2890562, PMID 6701456, PMID 6387510, PMID 4074605, PMID 6449094, PMID 29126136, PMID 6385987, PMID 7925473, PMID 12508121, PMID 3417683, PMID 3357795, PMID 2789520, PMID 11118617